MNXR189104: D-glucose-1-phosphate:D-glucose-1-phosphate 6-phosphotransferase

Reaction: alpha-D-glucose 1,6-bisphosphate + D-glucose = 2 alpha-D-glucose 1-phosphate
Mass and charge balanced.
Compounds:
- alpha-D-glucose 1,6-bisphosphate (MNXM1102141; chebi:58392), C6H10O12P2, charge -4, SMILES O=P([O-])([O-])OC[C@H]1O[C@H](OP(=O)([O-])[O-])[C@H](O)[C@@H](O)[C@@H]1O
- D-glucose (MNXM1364061; chebi:4167), C6H12O6, charge 0, SMILES OC[C@H]1OC(O)[C@H](O)[C@@H](O)[C@@H]1O
- alpha-D-glucose 1-phosphate (MNXM1364214; chebi:58601), C6H11O9P, charge -2, SMILES O=P([O-])([O-])O[C@H]1O[C@H](CO)[C@@H](O)[C@H](O)[C@H]1O
EC numbers: 2.7.1.41 (glucose-1-phosphate phosphodismutase)

The same reaction in each source database:
- KEGG R00960 (D-glucose-1-phosphate:D-glucose-1-phosphate 6-phosphotransferase): 2 D-Glucose 1-phosphate <=> alpha-D-Glucose 1,6-bisphosphate + D-Glucose
- MetaCyc GLUCOSE-1-PHOSPHATE-PHOSPHODISMUTASE-RXN: 2 alpha-D-glucopyranose 1-phosphate = alpha-D-glucose 1,6-bisphosphate + D-glucopyranose
- ModelSEED rxn00013 (D-Glucose-1-phosphate:D-glucose-1-phosphate 6-phosphotransferase; G1PPDM; glucose-1-phosphate phosphodismutase): 2 Glucose-1-phosphate = D-Glucose + D-glucose-1,6-biphosphate
